FACT complex (FACT complex [nucleoplasm])
Signalling relations curated in SPIKE. Organism: Homo sapiens.
Generated from Reactome FACT_complex__nucleoplasm_1 Litchfield DW. Biochem J. 2003 Jan 1;369(Pt 1):1-15. Protein kinase CK2: structure, regulation and role in cellular decisions of life and death

Molecular Cell Volume 30:86-97 2008

Complex with members: SUPT16H, SSRP1
Upstream: PARP1 inhibits (-) FACT complex, acting on SUPT16H [Huang 2006, PMID 16682447]
Upstream: CK2 inhibits (-) FACT complex by phosphorylation, acting on SSRP1 [Li 2005, PMID 15659405]
Downstream: FACT complex activates (+) H2AX [Heo 2008, PMID 18406329]
Downstream: FACT complex activates (+) the regulation of TP53 by CK2 by physical interaction, acting on CSNK2A1 [Keller 2002, PMID 12393879]
Interacts with: CK2 (Y2H) [PMID 19639603]; H2A (IP) [PMID 19277046]; H2B (IP) [PMID 19277046]